iCHOv1: CHONDROITIN SYNTHESIS
Organism: Cricetulus griseus
45 reactions and 41 genes.

- UDPgalactose + Xyl-L-Ser (protein) → H+ + Gal-Xyl-L-Ser (protein) + UDP in the golgi apparatus. UDP-D-galactose:D-xylose galactosyltransferase, Golgi apparatus, encoded by B4galt7. MetaNetX MNXR100017.
- Gal-Xyl-L-Ser (protein) + UDPgalactose → H+ + (Gal)2-Xyl-L-Ser (protein) + UDP in the golgi apparatus. UDP-D-galactose:galactosylxylose galactosyltransferase, Golgi apparatus (EC 2.4.1.134), encoded by B3galt6. KEGG R05927; MetaNetX MNXR100016.
- (Gal)2-Xyl-L-Ser (protein) + UDP-D-glucuronate → Chondroitin sulfate/heparan sulfate linkage region (GlcA-(Gal)2-Xyl-L-Ser (protein)) + H+ + UDP in the golgi apparatus. UDP-D-glucuronate:galactosylgalactosylxylose glucuronosyltransferase, Golgi apparatus, encoded by B3gat1 or B3gat3 or B3gat2. MetaNetX MNXR100175.
- Chondroitin sulfate/heparan sulfate linkage region (GlcA-(Gal)2-Xyl-L-Ser (protein)) + UDP-N-acetyl-D-galactosamine → Chondroitin sulfate precursor (GalNAc-GlcA-(Gal)2-Xyl-L-Ser (protein)) + H+ + UDP in the golgi apparatus. UDPGal-chondroitin acetylgalactosaminyltransferase I, Golgi, encoded by Csgalnact1 or Csgalnact2. MetaNetX MNXR99996.
- Chondroitin sulfate precursor (GalNAc-GlcA-(Gal)2-Xyl-L-Ser (protein)) + 2 3'-Phosphoadenylyl sulfate → Chondroitin sulfate A (GalNAc4S-GlcA), B (IdoA2S-GalNAc4S), and E (GalNAc4,6diS-GlcA), precursor 1 + 2 H+ + 2 Adenosine 3',5'-bisphosphate in the golgi apparatus. Chondroitin 4-sulfotransferase, Golgi apparatus, encoded by Chst12 or Chst12 or Chst14 or Chst13 or Chst14 or Chst11. MetaNetX MNXR104173.
- Chondroitin sulfate A (GalNAc4S-GlcA), B (IdoA2S-GalNAc4S), and E (GalNAc4,6diS-GlcA), precursor 1 + UDP-D-glucuronate → Chondroitin sulfate A (GalNAc4S-GlcA) and B (IdoA2S-GalNAc4S), precursor 2 + H+ + UDP in the golgi apparatus. Chondroitin glucuronyltransferase II, Golgi apparatus, encoded by Chpf2 or Chsy3 or (Chpf and Chsy1). MetaNetX MNXR100166.
- Chondroitin sulfate A (GalNAc4S-GlcA) and B (IdoA2S-GalNAc4S), precursor 2 + UDP-N-acetyl-D-glucosamine → Chondroitin sulfate A (GalNAc4S-GlcA) and B (IdoA2S-GalNAc4S), precursor 3 + H+ + UDP in the golgi apparatus. Uridine diphosphoacetylgalactosamine-chondroitin acetylgalactosaminyltransferase II, Golgi, encoded by (Chpf and Chsy1) or Csgalnact2 or Chsy3 or Csgalnact1. MetaNetX MNXR99997.
- Chondroitin sulfate A (GalNAc4S-GlcA) and B (IdoA2S-GalNAc4S), precursor 3 → Chondroitin sulfate B (IdoA2S-GalNAc4S), precursor 4 in the golgi apparatus. Chondroitin-glucuronate 5-epimerase, no gene assigned. MetaNetX MNXR100164.
- Chondroitin sulfate B (IdoA2S-GalNAc4S), precursor 4 + 3'-Phosphoadenylyl sulfate → Chondroitin sulfate B (IdoA2S-GalNAc4s), precursor 5 + H+ + Adenosine 3',5'-bisphosphate in the golgi apparatus. Chondroitin 4-sulfotransferase, Golgi apparatus, encoded by Chst12 or Chst12 or Chst14 or Chst13 or Chst14 or Chst11. MetaNetX MNXR104178.
- Chondroitin sulfate B (IdoA2S-GalNAc4s), precursor 5 + 3'-Phosphoadenylyl sulfate → Chondroitin sulfate B / dermatan sulfate (IdoA2S-GalNAc4S) proteoglycan + H+ + Adenosine 3',5'-bisphosphate in the golgi apparatus. Uronyl 2-sulfotransferase, Golgi, encoded by Ust. MetaNetX MNXR104157.
- Chondroitin sulfate A (GalNAc4S-GlcA) and B (IdoA2S-GalNAc4S), precursor 3 + 3'-Phosphoadenylyl sulfate → Chondroitin sulfate A (GalNAc4S-GlcA) proteoglycan + H+ + Adenosine 3',5'-bisphosphate in the golgi apparatus. Chondroitin 4-sulfotransferase, Golgi apparatus, encoded by Chst12 or Chst12 or Chst14 or Chst13 or Chst14 or Chst11. MetaNetX MNXR104174.
- Chondroitin sulfate A (GalNAc4S-GlcA), B (IdoA2S-GalNAc4S), and E (GalNAc4,6diS-GlcA), precursor 1 + 2 3'-Phosphoadenylyl sulfate → Chondroitin sulfate E (GalNAc4,6diS-GlcA), precursor 2 + 2 H+ + 2 Adenosine 3',5'-bisphosphate in the golgi apparatus. Chondroitin 6-sulfotransferase, Golgi apparatus, encoded by Chst7. MetaNetX MNXR104197.
- Chondroitin sulfate E (GalNAc4,6diS-GlcA), precursor 2 + UDP-D-glucuronate → Chondroitin sulfate E (GalNAc4,6diS-GlcA), precursor 3 + H+ + UDP in the golgi apparatus. Chondroitin glucuronyltransferase II, Golgi apparatus, encoded by Chpf2 or Chsy3 or (Chpf and Chsy1). MetaNetX MNXR100169.
- Chondroitin sulfate E (GalNAc4,6diS-GlcA), precursor 3 + UDP-N-acetyl-D-glucosamine → Chondroitin sulfate E (GalNAc4,6diS-GlcA), precursor 4 + H+ + UDP in the golgi apparatus. Uridine diphosphoacetylgalactosamine-chondroitin acetylgalactosaminyltransferase II, Golgi, encoded by (Chpf and Chsy1) or Csgalnact2 or Chsy3 or Csgalnact1. MetaNetX MNXR100000.
- Chondroitin sulfate E (GalNAc4,6diS-GlcA), precursor 4 + 3'-Phosphoadenylyl sulfate → Chondroitin sulfate E (GalNAc4,6diS-GlcA), precursor 5a + H+ + Adenosine 3',5'-bisphosphate in the golgi apparatus. Chondroitin 4-sulfotransferase, Golgi apparatus, encoded by Chst12 or Chst12 or Chst14 or Chst13 or Chst14 or Chst11. MetaNetX MNXR104175.
- Chondroitin sulfate E (GalNAc4,6diS-GlcA), precursor 5a + 3'-Phosphoadenylyl sulfate → Chondroitin sulfate E (GalNAc4,6diS-GlcA) proteoglycan + H+ + Adenosine 3',5'-bisphosphate in the golgi apparatus. Chondroitin 6-sulfotransferase, Golgi apparatus, encoded by Chst7. MetaNetX MNXR104198.
- Chondroitin sulfate E (GalNAc4,6diS-GlcA), precursor 4 + 3'-Phosphoadenylyl sulfate → Chondroitin sulfate E (GalNAc4,6diS-GlcA), precursor 5b + H+ + Adenosine 3',5'-bisphosphate in the golgi apparatus. Chondroitin 6-sulfotransferase, Golgi apparatus, encoded by Chst3 or Chst7. MetaNetX MNXR104199.
- Chondroitin sulfate E (GalNAc4,6diS-GlcA), precursor 5b + 3'-Phosphoadenylyl sulfate → Chondroitin sulfate E (GalNAc4,6diS-GlcA) proteoglycan + H+ + Adenosine 3',5'-bisphosphate in the golgi apparatus. Chondroitin 4-sulfotransferase, Golgi apparatus, no gene assigned. MetaNetX MNXR104177.
- Chondroitin sulfate precursor (GalNAc-GlcA-(Gal)2-Xyl-L-Ser (protein)) + 2 3'-Phosphoadenylyl sulfate → Chondroitin sulfate C (GalNAc6S-GlcA) and D (GlcNAc6S-GlcA2S), precursor 1 + 2 H+ + 2 Adenosine 3',5'-bisphosphate in the golgi apparatus. Chondroitin 6-sulfotransferase, Golgi apparatus, encoded by Chst3 or Chst7. MetaNetX MNXR104193.
- Chondroitin sulfate C (GalNAc6S-GlcA) and D (GlcNAc6S-GlcA2S), precursor 1 + UDP-D-glucuronate → Chondroitin sulfate C (GalNAc6S-GlcA), precursor 2 + H+ + UDP in the golgi apparatus. Chondroitin glucuronyltransferase II, Golgi apparatus, encoded by Chpf2 or Chsy3 or (Chpf and Chsy1). MetaNetX MNXR100167.
- Chondroitin sulfate C (GalNAc6S-GlcA), precursor 2 + UDP-N-acetyl-D-glucosamine → Chondroitin sulfate C (GalNAc6S-GlcA), precursor 3 + H+ + UDP in the golgi apparatus. Uridine diphosphoacetylgalactosamine-chondroitin acetylgalactosaminyltransferase II, Golgi, encoded by (Chpf and Chsy1) or Csgalnact2 or Chsy3 or Csgalnact1. MetaNetX MNXR99998.
- Chondroitin sulfate C (GalNAc6S-GlcA), precursor 3 + 3'-Phosphoadenylyl sulfate → Chondroitin sulfate C (GalNAc6S-GlcA) proteoglycan + H+ + Adenosine 3',5'-bisphosphate in the golgi apparatus. Chondroitin 6-sulfotransferase, Golgi apparatus, encoded by Chst3 or Chst7. MetaNetX MNXR104195.
- Chondroitin sulfate C (GalNAc6S-GlcA) and D (GlcNAc6S-GlcA2S), precursor 1 + 3'-Phosphoadenylyl sulfate → Chondroitin sulfate D (GlcNAc6S-GlcA2S) precursor 2 + H+ + Adenosine 3',5'-bisphosphate in the golgi apparatus. Chondroitin 2-sulfotransferase, Golgi, encoded by Ust. MetaNetX MNXR104155.
- Chondroitin sulfate D (GlcNAc6S-GlcA2S) precursor 2 + UDP-D-glucuronate → Chondroitin sulfate D (GlcNAc6S-GlcA2S), precursor 3 + H+ + UDP in the golgi apparatus. Chondroitin glucuronyltransferase II, Golgi apparatus, encoded by Chpf2 or Chsy3 or (Chpf and Chsy1). MetaNetX MNXR100168.
- Chondroitin sulfate D (GlcNAc6S-GlcA2S), precursor 3 + UDP-N-acetyl-D-glucosamine → Chondroitin sulfate D (GlcNAc6S-GlcA2S), precursor 4 + H+ + UDP in the golgi apparatus. Uridine diphosphoacetylgalactosamine-chondroitin acetylgalactosaminyltransferase II, Golgi, encoded by (Chpf and Chsy1) or Csgalnact2 or Chsy3 or Csgalnact1. MetaNetX MNXR99999.
- Chondroitin sulfate D (GlcNAc6S-GlcA2S), precursor 4 + 3'-Phosphoadenylyl sulfate → Chondroitin sulfate D (GlcNAc6S-GlcA2S), precursor 5 + H+ + Adenosine 3',5'-bisphosphate in the golgi apparatus. Chondroitin 6-sulfotransferase, Golgi apparatus, encoded by Chst3 or Chst7. MetaNetX MNXR104196.
- Chondroitin sulfate D (GlcNAc6S-GlcA2S), precursor 5 + 3'-Phosphoadenylyl sulfate → Chondroitin sulfate D (GlcNAc6S-GlcA2S) proteoglycan + H+ + Adenosine 3',5'-bisphosphate in the golgi apparatus. Chondroitin 2-sulfotransferase, Golgi, encoded by Ust. MetaNetX MNXR104156.
- Chondroitin sulfate C (GalNAc6S-GlcA) and D (GlcNAc6S-GlcA2S), precursor 1 + 2 3'-Phosphoadenylyl sulfate → Chondroitin sulfate E (GalNAc4,6diS-GlcA), precursor 2 + 2 H+ + 2 Adenosine 3',5'-bisphosphate in the golgi apparatus. Chondroitin 4-sulfotransferase, Golgi apparatus, no gene assigned. MetaNetX MNXR104176.
- Chondroitin sulfate/heparan sulfate linkage region (GlcA-(Gal)2-Xyl-L-Ser (protein)) + UDP-N-acetyl-D-glucosamine → H+ + Heparan sulfate, precursor 1 + UDP in the golgi apparatus. Alpha-N-acetylglucosaminyltransferase I, Golgi apparatus, encoded by Extl3 or Extl2. MetaNetX MNXR100201.
- Heparan sulfate, precursor 1 + UDP-D-glucuronate → H+ + Heparan sulfate, precursor 2 + UDP in the golgi apparatus. Heparan glucuronyltransferase II, encoded by Ext1 and Ext2. MetaNetX MNXR100170.
- Heparan sulfate, precursor 2 + UDP-N-acetyl-D-glucosamine → H+ + Heparan sulfate, precursor 3 + UDP in the golgi apparatus. Alpha-N-acetylglucosaminyltransferase II, encoded by Extl3 or Extl1 or (Ext1 and Ext2). MetaNetX MNXR100202.
- Heparan sulfate, precursor 3 + UDP-D-glucuronate → H+ + Heparan sulfate, precursor 4 + UDP in the golgi apparatus. Heparan glucuronyltransferase II, encoded by Ext1 and Ext2. MetaNetX MNXR100171.
- Heparan sulfate, precursor 4 + UDP-N-acetyl-D-glucosamine → H+ + Heparan sulfate, precursor 5 + UDP in the golgi apparatus. Alpha-N-acetylglucosaminyltransferase II, encoded by Extl3 or Extl1 or (Ext1 and Ext2). MetaNetX MNXR100203.
- Heparan sulfate, precursor 5 + UDP-D-glucuronate → H+ + Heparan sulfate, precursor 6 + UDP in the golgi apparatus. Heparan glucuronyltransferase II, encoded by Ext1 and Ext2. MetaNetX MNXR100172.
- Heparan sulfate, precursor 6 + UDP-N-acetyl-D-glucosamine → H+ + Heparan sulfate, precursor 7 + UDP in the golgi apparatus. Alpha-N-acetylglucosaminyltransferase II, encoded by Extl3 or Extl1 or (Ext1 and Ext2). MetaNetX MNXR100204.
- Heparan sulfate, precursor 7 + UDP-D-glucuronate → H+ + Heparan sulfate, precursor 8 + UDP in the golgi apparatus. Heparan glucuronyltransferase II, encoded by Ext1 and Ext2. MetaNetX MNXR100173.
- Heparan sulfate, precursor 8 + UDP-N-acetyl-D-glucosamine → H+ + Heparan sulfate, precursor 9 + UDP in the golgi apparatus. Alpha-N-acetylglucosaminyltransferase II, encoded by Extl3 or Extl1 or (Ext1 and Ext2). MetaNetX MNXR100205.
- 4 H2O + Heparan sulfate, precursor 9 + 4 3'-Phosphoadenylyl sulfate → 4 Acetate + 4 H+ + Heparan sulfate, precursor 10 + 4 Adenosine 3',5'-bisphosphate in the golgi apparatus. GlcNAc N-deacetylase / N-sulfotransferase, encoded by LOC100758983 or LOC100762108 or Ndst1 or Ndst2. MetaNetX MNXR100194.
- Heparan sulfate, precursor 10 → Heparan sulfate, precursor 11 in the golgi apparatus. Heparosan-N-sulfate-glucuronate 5-epimerase, encoded by Glce. MetaNetX MNXR100165.
- Heparan sulfate, precursor 11 + 2 3'-Phosphoadenylyl sulfate → 2 H+ + Heparan sulfate, precursor 12 + 2 Adenosine 3',5'-bisphosphate in the golgi apparatus. Uronyl 2-sulfotransferase, Golgi, encoded by LOC100760748. MetaNetX MNXR104158.
- Heparan sulfate, precursor 12 + 3 3'-Phosphoadenylyl sulfate → 3 H+ + Heparan sulfate, precursor 13 + 3 Adenosine 3',5'-bisphosphate in the golgi apparatus. Heparan sulfate 6-sulfotransferase, Golgi apparatus, encoded by Hs6st3 or Hs6st1 or Hs6st2. MetaNetX MNXR104200.
- Heparan sulfate, precursor 13 + 3'-Phosphoadenylyl sulfate → H+ + Heparan sulfate, precursor 14 + Adenosine 3',5'-bisphosphate in the golgi apparatus. Heparin-glucosamine 3-O-sulfotransferase, encoded by Hs3st1 or Hs3st5. MetaNetX MNXR104165.
- Heparan sulfate, precursor 14 + 3'-Phosphoadenylyl sulfate → H+ + Heparan sulfate, precursor 15 + Adenosine 3',5'-bisphosphate in the golgi apparatus. Heparin-glucosamine 3-O-sulfotransferase, encoded by 103160380 or Hs3st5 or Hs3st2 or LOC100770573 or Hs3st6 or 103160379. MetaNetX MNXR104166.
- Heparan sulfate, precursor 15 + 3'-Phosphoadenylyl sulfate → H+ + Heparan sulfate proteoglycan + Adenosine 3',5'-bisphosphate in the golgi apparatus. Heparin-glucosamine 3-O-sulfotransferase, encoded by 103160380 or Hs3st5 or Hs3st2 or LOC100770573 or Hs3st6 or 103160379. MetaNetX MNXR104167.
- Protein-linked serine residue (glycosaminoglycan attachment site) + UDP-D-xylose → H+ + UDP + Xyl-L-Ser (protein) in the endoplasmic reticulum. UDP-xylose:protein xylosyltransferase, endoplasmic reticulum, encoded by Xylt1 or Xylt2. MetaNetX MNXR105263.